arabinogalactan oligomer / maltooligosaccharide transport system permease protein
KEGG ortholog K15772
Symbol: ganQ, mdxG

## Pathways
* ABC transporters (map02010)

## Functional classification
* KEGG Orthology (KO) > Brite Hierarchies > Protein families: signaling and cellular processes > Transporters
* Transporters > ABC transporters, prokaryotic type > Saccharide, polyol, and lipid transporters > Arabinogalactan oligomer/maltooligosaccharide transport system

## Genes in model organisms
* Bacillus subtilis subsp. subtilis 168: ganQ, mdxG

## Cross-references
* COG: COG3833
* TC: 3.A.1.1

## References
* Kamionka A and Dahl MK. Bacillus subtilis contains a cyclodextrin-binding protein which is part of a putative ABC-transporter. FEMS Microbiol Lett 204:55-60 (2001) doi:10.1111/j.1574-6968.2001.tb10862.x
* Schonert S et al. Maltose and maltodextrin utilization by Bacillus subtilis. J Bacteriol 188:3911-22 (2006) doi:10.1128/JB.00213-06
* Shipkowski S and Brenchley JE. Bioinformatic, genetic, and biochemical evidence that some glycoside hydrolase family 42 beta-galactosidases are arabinogalactan type I oligomer hydrolases. Appl Environ Microbiol 72:7730-8 (2006) doi:10.1128/AEM.01306-06
